BIBR 1532
Homo sapiens, Comparative Toxicogenomics Database, MeSH C458523

Interactions in context:
- [BIBR 1532 co-treated with Arsenic Trioxide] affects the expression of BCL2 mRNA (PMID 32645343)
- [BIBR 1532 co-treated with Arsenic Trioxide] affects the expression of BCL2L1 mRNA (PMID 32645343)
- [BIBR 1532 co-treated with Arsenic Trioxide] affects the expression of BIRC3 mRNA (PMID 32645343)
- [BIBR 1532 co-treated with Arsenic Trioxide] affects the expression of BIRC5 mRNA (PMID 32645343)
- [Arsenic Trioxide co-treated with BIBR 1532] results in increased activity of CASP3 protein (PMID 23293885)
- [BIBR 1532 co-treated with Arsenic Trioxide] affects the expression of CCND1 mRNA (PMID 32645343)
- [BIBR 1532 co-treated with Arsenic Trioxide] affects the expression of CDK6 mRNA (PMID 32645343)
- [BIBR 1532 co-treated with Arsenic Trioxide] affects the expression of NFKB1 mRNA (PMID 32645343)
- [BIBR 1532 co-treated with Arsenic Trioxide] affects the expression of NFKBIA mRNA (PMID 32645343)
- [BIBR 1532 co-treated with Arsenic Trioxide] affects the expression of RELA mRNA (PMID 32645343)
- [BIBR 1532 co-treated with Arsenic Trioxide] affects the expression of TERT mRNA (PMID 32645343)
- [BIBR 1532 co-treated with Arsenic Trioxide] affects the expression of VEGFC mRNA (PMID 32645343)

Effects on cell and tissue processes:
- BIBR 1532 promotes the reaction [Arsenic Trioxide results in increased apoptotic process], in MCF-7 Cells (PMID 32645343)
- BIBR 1532 promotes the reaction [Arsenic Trioxide results in increased apoptotic process], in Breast, Cell Line, Tumor (PMID 32645343)
- Arsenic Trioxide promotes the reaction [[BIBR 1532 affects cellular metabolic process] which results in decreased G2/M transition of mitotic cell cycle], in Breast, Cell Line, Tumor (PMID 32645343)
- Arsenic Trioxide promotes the reaction [[BIBR 1532 affects cellular metabolic process] which results in decreased mitotic S phase], in Breast, Cell Line, Tumor (PMID 32645343)
- Arsenic Trioxide promotes the reaction [[BIBR 1532 affects cellular metabolic process] which results in increased mitotic G1 phase], in Breast, Cell Line, Tumor (PMID 32645343)
- Arsenic Trioxide promotes the reaction [BIBR 1532 results in decreased cellular metabolic process], in MCF-7 Cells (PMID 32645343)
- Arsenic Trioxide promotes the reaction [BIBR 1532 results in decreased cellular metabolic process], in Breast, Cell Line, Tumor (PMID 32645343)
- BIBR 1532 affects cellular metabolic process, in Breast, Cell Line, Tumor (PMID 32645343)
- [BIBR 1532 affects cellular metabolic process] which results in decreased G2/M transition of mitotic cell cycle, in Breast, Cell Line, Tumor (PMID 32645343)
- [BIBR 1532 affects cellular metabolic process] which results in decreased mitotic S phase, in Breast, Cell Line, Tumor (PMID 32645343)
- [BIBR 1532 affects cellular metabolic process] which results in increased mitotic G1 phase, in Breast, Cell Line, Tumor (PMID 32645343)
- BIBR 1532 inhibits the reaction [[Arsenic Trioxide affects cellular metabolic process] which results in increased mitotic G1 phase], in Breast, Cell Line, Tumor (PMID 32645343)
- BIBR 1532 promotes the reaction [[Arsenic Trioxide affects cellular metabolic process] which results in increased mitotic G1 phase], in Breast, Cell Line, Tumor (PMID 32645343)
- BIBR 1532 promotes the reaction [Arsenic Trioxide results in decreased cellular metabolic process], in MCF-7 Cells (PMID 32645343)
- BIBR 1532 promotes the reaction [Arsenic Trioxide results in decreased cellular metabolic process], in Breast, Cell Line, Tumor (PMID 32645343)
- BIBR 1532 results in decreased cellular metabolic process, in MCF-7 Cells (PMID 32645343)
- BIBR 1532 results in decreased cellular metabolic process, in Breast, Cell Line, Tumor (PMID 32645343)
- [[Arsenic Trioxide co-treated with BIBR 1532] affects mitotic cell cycle] which results in decreased G2/M transition of mitotic cell cycle, in MCF-7 Cells (PMID 32645343)
- [BIBR 1532 affects mitotic cell cycle] which results in decreased G2/M transition of mitotic cell cycle, in MCF-7 Cells (PMID 32645343)
- [Arsenic Trioxide co-treated with BIBR 1532] affects mitotic cell cycle, in MCF-7 Cells (PMID 32645343)
- BIBR 1532 affects mitotic cell cycle, in MCF-7 Cells (PMID 32645343)
- BIBR 1532 promotes the reaction [[Arsenic Trioxide affects mitotic cell cycle] which results in increased mitotic G1 phase], in MCF-7 Cells (PMID 32645343)
- [Arsenic Trioxide co-treated with BIBR 1532] results in increased positive regulation of apoptotic process, in Myeloid Progenitor Cells, Cell Line, Tumor (PMID 23293885)
- [Arsenic Trioxide co-treated with BIBR 1532] results in decreased positive regulation of cell population proliferation, in Myeloid Progenitor Cells, Cell Line, Tumor (PMID 23293885)
- [Arsenic Trioxide co-treated with BIBR 1532] results in decreased positive regulation of telomere maintenance, in Myeloid Progenitor Cells, Cell Line, Tumor, Telomere (PMID 23293885)
